Thomas2014 - The effect of aspirin resistance on platelet metabolism (constraint-based modelling) (BioModels MODEL1401290000): genome-scale metabolic model of an unnamed organism

The model has 1008 reactions, 860 metabolites and 636 genes. Metabolites by compartment: cytosol 511, extracellular space 203, mitochondrion 114, endoplasmic reticulum 18, peroxisome 8, lysosome 6.

Subsystems (reactions, genes):
- Expanded Glycerophospholipid metabolism: 150, 40
- Transport, Extracellular: 124, 89
- Extracellular exchange: 105, 0
- Expanded Phospholipid metabolism: 80, 9
- Expanded DAG metabolism: 70, 21
- Transport, Mitochondrial: 38, 9
- Nucleotides: 38, 62
- Tyrosine metabolism: 24, 23
- Valine, Leucine, and Isoleucine Metabolism: 21, 23
- Glycolysis/Gluconeogenesis: 21, 45
- Intracellular Constraint: 17, 0
- Pyruvate Metabolism: 17, 19
- Carnitine shuttle: 16, 3
- Eicosanoid Metabolism: 15, 13
- Transport, Endoplasmic Reticular: 15, 2
- Tryptophan metabolism: 14, 19
- Citric Acid Cycle: 14, 23
- Folate Metabolism: 14, 6
- Pentose Phosphate Pathway: 11, 11
- Glutamate metabolism: 10, 12
- IMP Biosynthesis: 10, 6
- Heme Biosynthesis: 9, 7
- Glutathione Metabolism: 9, 14
- Fatty acid oxidation: 9, 5
- Pyrimidine Catabolism: 8, 7
- Purine Catabolism: 8, 5
- Fructose and Mannose Metabolism: 8, 16
- Urea cycle/amino group metabolism: 7, 6
- Fatty acid elongation: 7, 1
- Lysine Metabolism: 6, 7
- Phenylalanine metabolism: 6, 7
- ROS Detoxification: 6, 3
- Glycerophospholipid Metabolism: 6, 9
- Pentose and Glucuronate Interconversions: 6, 2
- Proline Metabolism: 6, 4
- Starch and Sucrose Metabolism: 6, 9
- Transport, Peroxisomal: 6, 0
- Glycine, Serine, and Threonine Metabolism: 5, 8
- Miscellaneous: 5, 14
- Alanine and Aspartate Metabolism: 5, 5
- Oxidative Phosphorylation: 5, 91
- Cysteine Metabolism: 5, 4
- Fatty acid activation: 5, 4
- Galactose metabolism: 5, 4
- Inositol Phosphate Metabolism: 5, 6
- NAD Metabolism: 5, 5
- Transport, Lysosomal: 4, 0
- Salvage Pathway: 3, 2
- Propanoate Metabolism: 2, 2
- Cholesterol Metabolism: 2, 2
- Methionine Metabolism: 2, 4
- Heme Degradation: 2, 4
- Tetrahydrobiopterin: 2, 1
- Steroid Metabolism: 2, 2
- Sphingolipid Metabolism: 2, 1
- CYP Metabolism: 1, 2
- Fatty Acid Metabolism: 1, 2
- beta-Alanine metabolism: 1, 1
- Histidine Metabolism: 1, 2
- Pyrimidine Biosynthesis: 1, 1